Pathway figure: TGFB latency, activation and signal transduction
Paper: Matrix control of transforming growth factor-β function. Masahito Horiguchi, et al. J Biochem. 2012 Oct;152(4):321-329. PMC3529568, Fig. 1
Possible Homo sapiens genes, matched automatically to the figure's text: LAP, SMAD2, SMAD3, RHOA, FURIN, SMAD4

Caption: TGF-β latency, activation and signal transduction. Pro TGF-β forms a homodimer after synthesis and binds to LTBP via disulfide bonds, followed by a cleavage from LAP by furin proteases. LAP remains associated with mature TGF-β and forms SLC and LLC, conferring latency. Mature TGF-β is shown as a circle after LAP cleavage. After secretion, LLCs are incorporated into ECM, as LTBPs interact with FBNs. Proteolytic degradation of LAP or mechanical stretching by cell-surface integrins releases active TGF-β molecules that bind to their receptors. Active TGF-β is represented as with a blue halo. Cells respond to TGF-β through the canonical Smad-dependent pathway and non-canonical pathways, in which the mitogen-activated protein kinase (MAPK) pathways and the activation of RhoA are involved. Activated phosphoSmads form a ternary complex and, together with co-factors, induce transcription of TGF-β-responsive genes. Non-canonical pathways also influence gene expressions, and the activation of Rho kinases induces the polymerization of actin fibres. ER, endoplasmic reticulum; SRE, Smad response element.
